Npy5r (MGI:MGI:108082)
Organism: Mus musculus
Type: Gene Ontology causal activity model

Annotated activities:
- Npy5r acts causally upstream of or within chemical synaptic transmission (occurs in hippocampus pyramidal cell layer) [mutant phenotype: PMID 10557353]
- Npy5r acts causally upstream of or within chemical synaptic transmission (occurs in hippocampus CA1) [mutant phenotype: PMID 10557353]
- Npy5r has neuropeptide Y receptor activity [direct assay: PMID 10698177]
- Npy5r has pancreatic polypeptide receptor activity [direct assay: PMID 9802393]
- Npy5r has peptide YY receptor activity [direct assay: PMID 10698177]
Other statements:
- Npy5r (located in membrane) [direct assay: PMID 9802393]
- Npy5r (located in neuron projection (part of hypothalamus)) [direct assay: PMID 24316073]